SRSF10: innate immunity interactions
Curated in InnateDB. Organism: Homo sapiens.

- EED interacts with SRSF10 (physical association). anti bait coimmunoprecipitation, epithelial cell, prostate gland, PMID 24457600; affinity chromatography technology, PMID 24457600
- EZH2 interacts with SRSF10 (physical association). anti bait coimmunoprecipitation, epithelial cell, prostate gland, PMID 24457600; affinity chromatography technology, PMID 24457600
- Phosphorylation of SRSF10 by SRPK2 (phosphorylation reaction; SRPK2 as enzyme, SRSF10 as enzyme target). protein kinase assay, PMID 23602568
- Phosphorylation of SRSF10 by SRPK1 (phosphorylation reaction; SRPK1 as enzyme, SRSF10 as enzyme target). protein kinase assay, PMID 23602568
- RNF2 interacts with SRSF10 (physical association). coimmunoprecipitation, epithelial cell, prostate gland, PMID 24457600; affinity chromatography technology, PMID 24457600
- SUZ12 interacts with SRSF10 (physical association). anti bait coimmunoprecipitation, epithelial cell, prostate gland, PMID 24457600; affinity chromatography technology, PMID 24457600
- ZNF645 interacts with SRSF10 (physical association). anti tag coimmunoprecipitation, epithelial cell, embryonic kidney cell line, PMID 26186194